Organism: Homo sapiens
Source: UniProt family, family

Members (5):
AGXT, MOCOS, NFS1, PSAT1, SCLY

Category: Class-V pyridoxal-phosphate-dependent aminotransferase